# ADP:alpha-D-aldose-1-phosphate adenylyltransferase
KEGG reaction R08515

Equation:
ADP + D-Glucose 1-phosphate <=> Orthophosphate + ADP-glucose

Compounds:
ADP (C00008, C10H15N5O10P2)
Orthophosphate (C00009, H3PO4)
D-Glucose 1-phosphate (C00103, C6H13O9P)
ADP-glucose (C00498, C16H25N5O15P2)

Substrate-product pairs:
D-Glucose 1-phosphate / ADP-glucose (RC00002)

Enzymes:
aldose-1-phosphate adenylyltransferase (EC 2.7.7.36)
